LPS lipid A biosynthesis in Escherichia coli (strain SE11)

Class: Bacterial outer membrane biogenesis

Member: Bifunctional protein GlmU, gene glmU (ECSE_4020), UniProt B6I3W7, EC 2.7.7.23, 2.3.1.157
  alpha-D-glucosamine 1-phosphate + acetyl-CoA = N-acetyl-alpha-D-glucosamine 1-phosphate + CoA + H(+) [RHEA:13725]
  N-acetyl-alpha-D-glucosamine 1-phosphate + UTP + H(+) = UDP-N-acetyl-alpha-D-glucosamine + diphosphate [RHEA:13509]
  Cofactors: Mg(2+)
  Location: Cytoplasm
  Function: Catalyzes the last two sequential reactions in the de novo biosynthetic pathway for UDP-N-acetylglucosamine (UDP-GlcNAc). The C-terminal domain catalyzes the transfer of acetyl group from acetyl coenzyme A to glucosamine-1-phosphate (GlcN-1-P) to produce N-acetylglucosamine-1-phosphate (GlcNAc-1-P), which is converted into UDP-GlcNAc by the transfer of uridine 5-monophosphate (from uridine 5-triphosphate), a reaction catalyzed by the N-terminal domain.
  Evidence for the pathway: by sequence model
